Thermodynamics of the reactions of ADP-glucose phosphorylase (EC 2.7.7), NIST TECRDB

ADP(aq) + D-glucose 1-phosphate(aq) = ADPglucose(aq) + orthophosphate(aq)
  06MCC/ARA Method: spectrophotometry and enzymatic assay.
  - K' 0.2, T 298.15 K, pH 7, rating B
  - K' 0.025, T 298.15 K, pH 7, pMg 4, rating B